Extracellular vesicles in the crosstalk of cardiac cells
Homo sapiens pathway, WikiPathways WP4300
Classified as: cardiac endothelial cell; fibroblast of cardiac tissue; cardiac muscle cell; regulatory pathway

(A) FB-derived exosomes enriched with miR-21-3p or Spp1 and EGFR proteins are transferred to CMs, leading to CM hypertrophy. (B) EVs secreted from CMs or MSCs, as well as circulating EVs exert regulatory effects on CM apoptosis. (C) CM-derived exosomal HSP90 together with secreted IL-6 are able to activate STAT-3 signaling in cardiac FBs, leading to cardiac fibrosis; whereas CM-derived exosomes from exercised diabetic mice express high levels of miR-29b and miR-455, thus reducing cardiac fibrosis. (D) EVs secreted from CMs or MSCs are transferred to ECs, exerting pro- or anti-angiogenic activities. 
Description from Bei et al.

Interactions (the order is not curated; it follows the arrows of the diagram):
1. MSC exosome (GATA4) -> mir-19a (MIR19A)
2. mir-19a (MIR19A) -| PTEN
3. PTEN -| [B. Apoptosis] (dashed line)
4. Plasma EV's -> TLR4
5. TLR4 -> HSPB1
6. HSPB1 -| [B. Apoptosis] (dashed line)
7. Cardiomyocyte -> EVs (HSP90, IL6)
8. Cardiomyocyte -> EVs
9. Cardiomyocyte -> EVs (MIR320A)
10. Cardiomyocyte -> EVs in exercised diabetic mice (MIR455, mir-29b2, mir-29b1)
11. EVs (HSP90, IL6) -> STAT3
12. STAT3 -> [C. Fibrosis]
13. EVs (MIR320A) -| (IGF1, ETS2, HSP20 (SOD1))
14. EVs in exercised diabetic mice (MIR455, mir-29b2, mir-29b1) -| MMP9
15. MMP9 -| [C. Fibrosis]
16. Fibroblasts -> EVs (mir21-3p)
17. Fibroblasts -> EVs (SPP1, EGFR)
18. EVs (mir21-3p) -| (SORBS2, PDLIM5)
19. (SORBS2, PDLIM5) -> [A. Hypertrophy] (dashed line)
20. EVs (SPP1, EGFR) -> [MAPK Signaling]
21. [MAPK Signaling] -> [Renin angiotensin system (RAS)]
22. [Renin angiotensin system (RAS)] -> [A. Hypertrophy] (dashed line)
23. EVs (BIRC5, HSP20, SOD1) -| [B. Apoptosis]
24. EVs (BIRC5, HSP20, SOD1) -> VEGFR2 (KDR)

Also drawn, without a connecting line: p-Akt [EVs]

Genes and proteins (25): KDR, PTEN, HSPB1, MIR455, MIR19A, EGF, CD63, mir-29b2, mir21-3p, GATA4, SPP1, BIRC5, SORBS2, CD81, TLR4, SOD1, MMP9, STAT3, IL6, EGFR, PDLIM5, MIR320A, IGF1, ETS2, mir-29b1

Linked pathways: B. Apoptosis; MAPK Signaling; A. Hypertrophy; NF-kB Signaling; Renin angiotensin system (RAS); C. Fibrosis; D. Angiogenesis
Diagram labels: Endothelial cell
References:
- Bei Y et al. (2017) Extracellular Vesicles in Cardiovascular Theranostics. Theranostics. PMID 29158817